MNXR178234: RXN-13446.c

Reaction: (7Z,10Z,13Z,16Z,19Z)-docosapentaenoate (MNXM726718) + CoA (MNXM727276) = docosapentaenoyl-CoA (MNXM736356) + H2O (WATER)
Not balanced or not checked.
Compounds:
- (7Z,10Z,13Z,16Z,19Z)-docosapentaenoate (MNXM726718; chebi:77224), C22H33O2, charge -1, SMILES CC/C=C\C/C=C\C/C=C\C/C=C\C/C=C\CCCCCC(=O)[O-]
- CoA (MNXM727276; chebi:57287), C21H32N7O16P3S, charge -4, SMILES CC(C)(COP(=O)([O-])OP(=O)([O-])OC[C@H]1O[C@@H](N2C=NC3=C2N=CN=C3N)[C@H](O)[C@@H]1OP(=O)([O-])[O-])[C@@H](O)C(=O)NCCC(=O)NCCS
- docosapentaenoyl-CoA (MNXM736356; seedM:cpd28756)
- H2O (WATER; mnx:WATER), H2O, charge 0, SMILES [H]O[H]
EC numbers: 3.1.2.14 (oleoyl-[acyl-carrier-protein] hydrolase)

The same reaction in each source database:
- ModelSEED rxn28229 (RXN-13446.c): H2O + docosapentaenoyl-CoA = CoA + H+ + Docosapentaenoic acid
